ets1 (ZFIN:ZDB-GENE-021115-5)
Organism: Danio rerio
Type: Gene Ontology causal activity model

Annotated activities:
- ets1 has DNA binding [direct assay: PMID 15893977]
- ets1 has DNA-binding transcription factor activity [mutant phenotype: PMID 15893977]
- ets1 acts causally upstream of or within blood vessel morphogenesis [genetic interaction: PMID 17125762]